Decrease, surfactant
Key event 1382, AOP-Wiki

Level of organisation: Molecular
Upstream events: Increase, ammonium (NH4+); Activate, phospholipase
Downstream events: Reduced, mucosal defense

Part of:
- Gastric ulcer formation (AOP 217, as key event)
- Helicobacter pylori to gastric ulcer (AOP 229, as key event)